[3H]L689560
Type: synthetic organic

Targets:
GluN1 [GRIN1] (antagonist, non-selective; human)
GluN2A [GRIN2A] (antagonist, non-selective; human)
GluN2B [GRIN2B] (antagonist, non-selective; human)
GluN2C [GRIN2C] (antagonist, non-selective; human)
GluN2D [GRIN2D] (antagonist, selective; human)